MNXR172337: meprin A

Reaction: angiotensin I + H2O = Ile-His-Pro-Phe-His + Asp-Arg-Val-Tyr + L-leucine
Not balanced or not checked.
Compounds:
- angiotensin I (MNXM10710; chebi:147350), C62H89N17O14, charge 0, SMILES CC[C@H](C)[C@H](NC(=O)[C@H](CC1=CC=C(O)C=C1)NC(=O)[C@@H](NC(=O)[C@H](CCCNC(N)=[NH2+])NC(=O)[C@@H]([NH3+])CC(=O)[O-])C(C)C)C(=O)N[C@@H](CC1=CN=CN1)C(=O)N1CCC[C@H]1C(=O)N[C@@H](CC1=CC=CC=C1)C(=O)N[C@@H](CC1=CNC=N1)C(=O)N[C@@H](CC(C)C)C(=O)[O-]
- H2O (WATER; mnx:WATER), H2O, charge 0, SMILES [H]O[H]
- Ile-His-Pro-Phe-His (MNXM1099794; sabiorkM:30301)
- Asp-Arg-Val-Tyr (MNXM1099795; sabiorkM:30302)
- L-leucine (MNXM1106761; chebi:57427), C6H13NO2, charge 0, SMILES CC(C)C[C@H]([NH3+])C(=O)[O-]
EC numbers: 3.4.24.18 (meprin A)

The same reaction in each source database:
- SABIO-RK 14478: H2O + Angiotensin I = L-Leucine + Ile-His-Pro-Phe-His + Asp-Arg-Val-Tyr
